Organism: Homo sapiens
Source: PhosphoSitePlus regulatory sites

Modified sites with a known effect (1):
- Y118 phosphorylation: EDLADKPyTFEDYDV | domain Frataxin_Cyay | function: ubiquitination | PMID 25948553

Protein: FXN (frataxin)
Protein type: EC 1.16.3.1; Mitochondrial; Motility/polarity/chemotaxis
UniProt: Q16595
